limonene (Homo sapiens): relations recorded in Recon X
These relations were computed from reaction records, so a cited paper may support only one of the underlying steps.

limonene is used to produce (-)-trans-carveol [PMID 11950794, 11996015]; perillyl alcohol [PMID 11950794, 11996015].